# NrdR regulon

Organism: Shewanella denitrificans OS217
Source: RegPrecise 3
Regulator type: Transcription factor
Regulation mode: repressor
Size: 5 genes in 2 operons
Method: comparative genomics reconstruction; positions are relative to the first gene's start codon

Regulated operons:
- nrdD-nrdG. Sites: GCACAGCATATTGTGT at -124 (score 4.1); AgtCTATATgTAGatT at -93 (score 3.6). Genes: nrdD (Sden_1419): Ribonucleotide reductase of class III (anaerobic), large subunit (EC 1.17.4.2); nrdG (Sden_1420): Ribonucleotide reductase of class III (anaerobic), activating protein (EC 1.97.1.4).
- nrdA-nrdB-SO2417. Sites: ACTCACTATCTTGTAG at -336 (score 3.7); ACACTATATCTTGTGT at -304 (score 5.4). Genes: nrdA (Sden_1952): Ribonucleotide reductase of class Ia (aerobic), alpha subunit (EC 1.17.4.1); nrdB (Sden_1953): Ribonucleotide reductase of class Ia (aerobic), beta subunit (EC 1.17.4.1); SO2417 (Sden_1954): Ferredoxin.

Biological process: Deoxyribonucleotide biosynthesis
Effector: Deoxyribonucleotides
Regulator family: NrdR
Regulator locus tag: Sden_1143
Regulog: NrdR - Shewanellaceae
